NBR1 (Homo sapiens): relations recorded in PhosphoSitePlus

NBR1 has its phosphorylation controlled by GSK3A [PMID 24879152, 25159151]; GSK3B [PMID 24879152, 25159151].